RHEA:14053: 3-deoxy-8-phosphooctulonate synthase (part 1 of 2)

Enzyme classification: EC 2.5.1.55, 3-deoxy-8-phosphooctulonate synthase
Equation: D-arabinose 5-phosphate + phosphoenolpyruvate + H2O = 3-deoxy-alpha-D-manno-2-octulosonate-8-phosphate + phosphate
Participants:
- D-arabinose 5-phosphate [aldehydo-D-arabinose 5-phosphate(2−)]: CHEBI:57693; formula C5H9O8P, charge -2; SMILES O=C[C@@H](O)[C@H](O)[C@H](O)COP(=O)([O-])[O-]
- phosphoenolpyruvate [phosphonatoenolpyruvate]: CHEBI:58702; formula C3H2O6P, charge -3; SMILES C=C(OP(=O)([O-])[O-])C(=O)[O-]
- H2O [water]: CHEBI:15377; formula H2O, charge 0; SMILES O
- 3-deoxy-alpha-D-manno-2-octulosonate-8-phosphate [3-deoxy-α-D-manno-2-octulosonate-8-phosphate(3−)]: CHEBI:85985; formula C8H12O11P, charge -3; SMILES O=C([O-])[C@@]1(O)C[C@@H](O)[C@@H](O)[C@@H]([C@H](O)COP(=O)([O-])[O-])O1
- phosphate [hydrogenphosphate]: CHEBI:43474; formula HO4P, charge -2; SMILES O=P([O-])([O-])O
Reaction SMILES (left to right): [H]C(=O)[C@@H](O)[C@H](O)[C@H](O)COP(=O)([O-])[O-].C=C(OP(=O)([O-])[O-])C(=O)[O-].[H]O[H]>>[H][C@]1([C@H](O)COP(=O)([O-])[O-])O[C@@](O)(C(=O)[O-])C[C@@H](O)[C@H]1O.O=P([O-])([O-])O
Status: approved, chemically balanced.
Gene Ontology function: GO:0008676 3-deoxy-8-phosphooctulonate synthase activity
Cross-references: EcoCyc KDO-8PSYNTH-RXN; MetaCyc KDO-8PSYNTH-RXN; KEGG R03254

Enzymes curated in Swiss-Prot (323 proteins, 320 organisms):
- Arabidopsis thaliana (Mouse-ear cress): KDSA2, 2-dehydro-3-deoxyphosphooctonate aldolase 2 (Q6NQL4; by similarity); KDSA1, 2-dehydro-3-deoxyphosphooctonate aldolase 1 (Q9AV97; experimental; PMID:12754267, PMID:15070398)
- Acaryochloris marina (strain MBIC 11017): kdsA, 2-dehydro-3-deoxyphosphooctonate aldolase (B0BZZ8; by sequence model)
- Acidithiobacillus ferrooxidans (strain ATCC 23270 / DSM 14882 / CIP 104768 / NCIMB 8455) (Ferrobacillus ferrooxidans (strain ATCC 23270)): kdsA, 2-dehydro-3-deoxyphosphooctonate aldolase (B7J6R3; by sequence model)
- Acidithiobacillus ferrooxidans (strain ATCC 53993 / BNL-5-31) (Leptospirillum ferrooxidans (ATCC 53993)): kdsA, 2-dehydro-3-deoxyphosphooctonate aldolase (B5EPM6; by sequence model)
- Acidovorax ebreus (strain TPSY) (Diaphorobacter sp. (strain TPSY)): kdsA, 2-dehydro-3-deoxyphosphooctonate aldolase (B9MEQ6; by sequence model)
- Acidovorax sp. (strain JS42): kdsA, 2-dehydro-3-deoxyphosphooctonate aldolase (A1W4R2; by sequence model)
- Acinetobacter baumannii (strain AB307-0294): kdsA, 2-dehydro-3-deoxyphosphooctonate aldolase (B7H226; by sequence model)
- Acinetobacter baumannii (strain ACICU): kdsA, 2-dehydro-3-deoxyphosphooctonate aldolase (B2I2A6; by sequence model)
- Acinetobacter baumannii (strain ATCC 17978 / DSM 105126 / CIP 53.77 / LMG 1025 / NCDC KC755 / 5377): kdsA, 2-dehydro-3-deoxyphosphooctonate aldolase (A3M5Y2; by sequence model)
- Acinetobacter baumannii (strain AYE): kdsA, 2-dehydro-3-deoxyphosphooctonate aldolase (B0V676; by sequence model)
- Acinetobacter baumannii (strain SDF): kdsA, 2-dehydro-3-deoxyphosphooctonate aldolase (B0VQI5; by sequence model)
- Acinetobacter baylyi (strain ATCC 33305 / BD413 / ADP1): kdsA, 2-dehydro-3-deoxyphosphooctonate aldolase (Q6FAT8; by sequence model)
- Actinobacillus pleuropneumoniae (Haemophilus pleuropneumoniae): kdsA, 2-dehydro-3-deoxyphosphooctonate aldolase (O68662)
- Actinobacillus pleuropneumoniae serotype 3 (strain JL03): kdsA, 2-dehydro-3-deoxyphosphooctonate aldolase (B0BU69; by sequence model)
- Actinobacillus pleuropneumoniae serotype 7 (strain AP76): kdsA, 2-dehydro-3-deoxyphosphooctonate aldolase (B3GZI6; by sequence model)
- Actinobacillus succinogenes (strain ATCC 55618 / DSM 22257 / CCUG 43843 / 130Z): kdsA, 2-dehydro-3-deoxyphosphooctonate aldolase (A6VP95; by sequence model)
- Agrobacterium fabrum (strain C58 / ATCC 33970) (Agrobacterium tumefaciens (strain C58)): kdsA, 2-dehydro-3-deoxyphosphooctonate aldolase (Q8UFH3; by sequence model)
- Albidiferax ferrireducens (strain ATCC BAA-621 / DSM 15236 / T118) (Rhodoferax ferrireducens): kdsA, 2-dehydro-3-deoxyphosphooctonate aldolase (Q21V38; by sequence model)
- Aliivibrio fischeri (strain ATCC 700601 / ES114) (Vibrio fischeri): kdsA, 2-dehydro-3-deoxyphosphooctonate aldolase (Q5E6S9; by sequence model)
- Aliivibrio fischeri (strain MJ11) (Vibrio fischeri): kdsA, 2-dehydro-3-deoxyphosphooctonate aldolase (B5FBX4; by sequence model)
- Aliivibrio salmonicida (strain LFI1238) (Vibrio salmonicida (strain LFI1238)): kdsA, 2-dehydro-3-deoxyphosphooctonate aldolase (B6EHH9; by sequence model)
- Alkalilimnicola ehrlichii (strain ATCC BAA-1101 / DSM 17681 / MLHE-1): kdsA, 2-dehydro-3-deoxyphosphooctonate aldolase (Q0A7K3; by sequence model)
- Aquifex aeolicus (strain VF5): kdsA, 2-dehydro-3-deoxyphosphooctonate aldolase (O66496)
- Aromatoleum aromaticum (strain DSM 19018 / LMG 30748 / EbN1) (Azoarcus sp. (strain EbN1)): kdsA, 2-dehydro-3-deoxyphosphooctonate aldolase (Q5NZ70; by sequence model)
- Azoarcus olearius: kdsA, 2-dehydro-3-deoxyphosphooctonate aldolase (A1K7F7; by sequence model)
- Azotobacter vinelandii (strain DJ / ATCC BAA-1303): kdsA, 2-dehydro-3-deoxyphosphooctonate aldolase (C1DSS7; by sequence model)
- Bartonella bacilliformis (strain ATCC 35685 / KC583 / Herrer 020/F12,63): kdsA, 2-dehydro-3-deoxyphosphooctonate aldolase (A1US93; by sequence model)
- Bartonella henselae (strain ATCC 49882 / DSM 28221 / CCUG 30454 / Houston 1) (Rochalimaea henselae): kdsA, 2-dehydro-3-deoxyphosphooctonate aldolase (Q6G409; by sequence model)
- Bartonella quintana (strain Toulouse) (Rochalimaea quintana): kdsA, 2-dehydro-3-deoxyphosphooctonate aldolase (Q6G026; by sequence model)
- Bartonella tribocorum (strain DSM 28219 / CCUG 45778 / CIP 105476 / IBS 506): kdsA, 2-dehydro-3-deoxyphosphooctonate aldolase (A9IS46; by sequence model)
- Bdellovibrio bacteriovorus (strain ATCC 15356 / DSM 50701 / NCIMB 9529 / HD100): kdsA, 2-dehydro-3-deoxyphosphooctonate aldolase (P61653; by sequence model)
- Bordetella avium (strain 197N): kdsA, 2-dehydro-3-deoxyphosphooctonate aldolase (Q2KVK9; by sequence model)
- Bordetella bronchiseptica (strain ATCC BAA-588 / NCTC 13252 / RB50) (Alcaligenes bronchisepticus): kdsA, 2-dehydro-3-deoxyphosphooctonate aldolase (Q7WD73; by sequence model)
- Bordetella parapertussis (strain 12822 / ATCC BAA-587 / NCTC 13253): kdsA, 2-dehydro-3-deoxyphosphooctonate aldolase (Q7W5N7; by sequence model)
- Bordetella pertussis (strain Tohama I / ATCC BAA-589 / NCTC 13251): kdsA, 2-dehydro-3-deoxyphosphooctonate aldolase (Q7VW77; by sequence model)
- Bordetella petrii (strain ATCC BAA-461 / DSM 12804 / CCUG 43448 / CIP 107267 / Se-1111R): kdsA, 2-dehydro-3-deoxyphosphooctonate aldolase (A9IIP6; by sequence model)
- Bradyrhizobium diazoefficiens (strain JCM 10833 / BCRC 13528 / IAM 13628 / NBRC 14792 / USDA 110): kdsA, 2-dehydro-3-deoxyphosphooctonate aldolase (Q89KV0; by sequence model)
- Bradyrhizobium sp. (strain BTAi1 / ATCC BAA-1182): kdsA, 2-dehydro-3-deoxyphosphooctonate aldolase (A5EK16; by sequence model)
- Bradyrhizobium sp. (strain ORS 278): kdsA, 2-dehydro-3-deoxyphosphooctonate aldolase (A4YVC7; by sequence model)
- Brucella abortus (strain 2308): kdsA, 2-dehydro-3-deoxyphosphooctonate aldolase (Q2YPU9; by sequence model)
- Brucella abortus (strain S19): kdsA, 2-dehydro-3-deoxyphosphooctonate aldolase (B2S5Y4; by sequence model)
- Brucella abortus biovar 1 (strain 9-941): kdsA, 2-dehydro-3-deoxyphosphooctonate aldolase (Q57D06; by sequence model)
- Brucella anthropi (strain ATCC 49188 / DSM 6882 / CCUG 24695 / JCM 21032 / LMG 3331 / NBRC 15819 / NCTC 12168 / Alc 37) (Ochrobactrum anthropi): kdsA, 2-dehydro-3-deoxyphosphooctonate aldolase (A6X0L7; by sequence model)
- Brucella canis (strain ATCC 23365 / NCTC 10854 / RM-666): kdsA, 2-dehydro-3-deoxyphosphooctonate aldolase (A9M5E6; by sequence model)
- Brucella melitensis biotype 1 (strain ATCC 23456 / CCUG 17765 / NCTC 10094 / 16M): kdsA, 2-dehydro-3-deoxyphosphooctonate aldolase (Q8YHF1; by sequence model)
- Brucella melitensis biotype 2 (strain ATCC 23457): kdsA, 2-dehydro-3-deoxyphosphooctonate aldolase (C0RJA4; by sequence model)
- Brucella ovis (strain ATCC 25840 / 63/290 / NCTC 10512): kdsA, 2-dehydro-3-deoxyphosphooctonate aldolase (A5VQQ8; by sequence model)
- Brucella suis (strain ATCC 23445 / NCTC 10510): kdsA, 2-dehydro-3-deoxyphosphooctonate aldolase (B0CGT3; by sequence model)
- Brucella suis biovar 1 (strain 1330): kdsA, 2-dehydro-3-deoxyphosphooctonate aldolase (Q8G0G2; by sequence model)
- Burkholderia cenocepacia (strain ATCC BAA-245 / DSM 16553 / LMG 16656 / NCTC 13227 / J2315 / CF5610) (Burkholderia cepacia (strain J2315)): kdsA, 2-dehydro-3-deoxyphosphooctonate aldolase (B4EDA2; by sequence model)
- Burkholderia cenocepacia (strain HI2424): kdsA, 2-dehydro-3-deoxyphosphooctonate aldolase (A0K8N2; by sequence model)
- Burkholderia mallei (strain ATCC 23344): kdsA, 2-dehydro-3-deoxyphosphooctonate aldolase (Q62J09; by sequence model)
- Burkholderia mallei (strain NCTC 10229): kdsA, 2-dehydro-3-deoxyphosphooctonate aldolase (A2SAU6; by sequence model)
- Burkholderia mallei (strain NCTC 10247): kdsA, 2-dehydro-3-deoxyphosphooctonate aldolase (A3ML78; by sequence model)
- Burkholderia mallei (strain SAVP1): kdsA, 2-dehydro-3-deoxyphosphooctonate aldolase (A1V5K3; by sequence model)
- Burkholderia multivorans (strain ATCC 17616 / 249): kdsA, 2-dehydro-3-deoxyphosphooctonate aldolase (A9AGW1; by sequence model)
- Burkholderia orbicola (strain AU 1054): kdsA, 2-dehydro-3-deoxyphosphooctonate aldolase (Q1BHS1; by sequence model)
- Burkholderia orbicola (strain MC0-3): kdsA, 2-dehydro-3-deoxyphosphooctonate aldolase (B1JUY7; by sequence model)
- Burkholderia pseudomallei (strain K96243): kdsA2, 2-dehydro-3-deoxyphosphooctonate aldolase 2 (Q63RA1; by sequence model); kdsA1, 2-dehydro-3-deoxyphosphooctonate aldolase 1 (Q63SP9; by sequence model)
- Burkholderia vietnamiensis (strain G4 / LMG 22486) (Burkholderia cepacia (strain R1808)): kdsA, 2-dehydro-3-deoxyphosphooctonate aldolase (A4JFY6; by sequence model)
- Campylobacter jejuni (strain RM1221): kdsA, 2-dehydro-3-deoxyphosphooctonate aldolase (Q5HW83; by sequence model)
- Campylobacter jejuni subsp. doylei (strain ATCC BAA-1458 / RM4099 / 269.97): kdsA, 2-dehydro-3-deoxyphosphooctonate aldolase (A7H4Z3; by sequence model)
- Campylobacter jejuni subsp. jejuni serotype O:2 (strain ATCC 700819 / NCTC 11168): kdsA, 2-dehydro-3-deoxyphosphooctonate aldolase (Q9PIB8; by sequence model)
- Campylobacter jejuni subsp. jejuni serotype O:23/36 (strain 81-176): kdsA, 2-dehydro-3-deoxyphosphooctonate aldolase (A1VYA4; by sequence model)
- Campylobacter jejuni subsp. jejuni serotype O:6 (strain 81116 / NCTC 11828): kdsA, 2-dehydro-3-deoxyphosphooctonate aldolase (A8FKH1; by sequence model)
- Caulobacter vibrioides (strain ATCC 19089 / CIP 103742 / CB 15) (Caulobacter crescentus): kdsA, 2-dehydro-3-deoxyphosphooctonate aldolase (Q9A8C5; by sequence model)
- Caulobacter vibrioides (strain NA1000 / CB15N) (Caulobacter crescentus): kdsA, 2-dehydro-3-deoxyphosphooctonate aldolase (B8H5A9; by sequence model)
- Chelativorans sp. (strain BNC1): kdsA, 2-dehydro-3-deoxyphosphooctonate aldolase (Q11HU7; by sequence model)
- Chlamydia abortus (strain DSM 27085 / S26/3) (Chlamydophila abortus): kdsA, 2-dehydro-3-deoxyphosphooctonate aldolase (Q5L789; by sequence model)
- Chlamydia caviae (strain ATCC VR-813 / DSM 19441 / 03DC25 / GPIC) (Chlamydophila caviae): kdsA, 2-dehydro-3-deoxyphosphooctonate aldolase (Q824W7; by sequence model)
- Chlamydia felis (strain Fe/C-56) (Chlamydophila felis): kdsA, 2-dehydro-3-deoxyphosphooctonate aldolase (Q252N1; by sequence model)
- Chlamydia muridarum (strain MoPn / Nigg): kdsA, 2-dehydro-3-deoxyphosphooctonate aldolase (Q9PLS0)
- Chlamydia pneumoniae (Chlamydophila pneumoniae): kdsA, 2-dehydro-3-deoxyphosphooctonate aldolase (Q9Z7I4)
- Chlamydia trachomatis serovar A (strain ATCC VR-571B / DSM 19440 / HAR-13): kdsA, 2-dehydro-3-deoxyphosphooctonate aldolase (Q3KL39; by sequence model)
- Chlamydia trachomatis serovar D (strain ATCC VR-885 / DSM 19411 / UW-3/Cx): kdsA, 2-dehydro-3-deoxyphosphooctonate aldolase (P0CD74)
- Chlamydia trachomatis serovar L2 (strain ATCC VR-902B / DSM 19102 / 434/Bu): kdsA, 2-dehydro-3-deoxyphosphooctonate aldolase (B0B8N1; by sequence model)
- Chlamydia trachomatis serovar L2b (strain UCH-1/proctitis): kdsA, 2-dehydro-3-deoxyphosphooctonate aldolase (B0BAB0; by sequence model)
- Chlamydophila psittaci (strain ATCC VR-125 / 6BC) (Chlamydia psittaci): kdsA, 2-dehydro-3-deoxyphosphooctonate aldolase (Q46225)
- Chromobacterium violaceum (strain ATCC 12472 / DSM 30191 / JCM 1249 / CCUG 213 / NBRC 12614 / NCIMB 9131 / NCTC 9757 / MK): kdsA, 2-dehydro-3-deoxyphosphooctonate aldolase (Q7NUF2; by sequence model)
- Citrifermentans bemidjiense (strain ATCC BAA-1014 / DSM 16622 / JCM 12645 / Bem) (Geobacter bemidjiensis): kdsA, 2-dehydro-3-deoxyphosphooctonate aldolase (B5E8N4; by sequence model)
- Citrobacter koseri (strain ATCC BAA-895 / CDC 4225-83 / SGSC4696): kdsA, 2-dehydro-3-deoxyphosphooctonate aldolase (A8AG06; by sequence model)
- Colwellia psychrerythraea (strain 34H / ATCC BAA-681) (Vibrio psychroerythus): kdsA, 2-dehydro-3-deoxyphosphooctonate aldolase (Q47Y99; by sequence model)
- Coxiella burnetii (strain CbuG_Q212) (Coxiella burnetii (strain Q212)): kdsA, 2-dehydro-3-deoxyphosphooctonate aldolase (B6J3X3; by sequence model)
- Coxiella burnetii (strain CbuK_Q154) (Coxiella burnetii (strain Q154)): kdsA, 2-dehydro-3-deoxyphosphooctonate aldolase (B6J4X2; by sequence model)
- Coxiella burnetii (strain Dugway 5J108-111): kdsA, 2-dehydro-3-deoxyphosphooctonate aldolase (A9KDH6; by sequence model)
- Coxiella burnetii (strain RSA 493 / Nine Mile phase I): kdsA, 2-dehydro-3-deoxyphosphooctonate aldolase (Q83B43; by sequence model)
- Cronobacter sakazakii (strain ATCC BAA-894) (Enterobacter sakazakii): kdsA, 2-dehydro-3-deoxyphosphooctonate aldolase (A7MKA7; by sequence model)
- Cupriavidus necator (strain ATCC 17699 / DSM 428 / KCTC 22496 / NCIMB 10442 / H16 / Stanier 337) (Ralstonia eutropha): kdsA, 2-dehydro-3-deoxyphosphooctonate aldolase (Q0KCE4; by sequence model)
- Cupriavidus pinatubonensis (strain JMP 134 / LMG 1197) (Cupriavidus necator (strain JMP 134)): kdsA, 2-dehydro-3-deoxyphosphooctonate aldolase (Q473G6; by sequence model)
- Cupriavidus taiwanensis (strain DSM 17343 / BCRC 17206 / CCUG 44338 / CIP 107171 / LMG 19424 / R1) (Ralstonia taiwanensis (strain LMG 19424)): kdsA, 2-dehydro-3-deoxyphosphooctonate aldolase (B3R497; by sequence model)
- Cyanothece sp. (strain PCC 7425 / ATCC 29141): kdsA, 2-dehydro-3-deoxyphosphooctonate aldolase (B8HXG7; by sequence model)
- Dechloromonas aromatica (strain RCB): kdsA, 2-dehydro-3-deoxyphosphooctonate aldolase (Q47DI0; by sequence model)
- Delftia acidovorans (strain DSM 14801 / SPH-1): kdsA, 2-dehydro-3-deoxyphosphooctonate aldolase (A9BN40; by sequence model)
- Desulfatibacillum aliphaticivorans: kdsA, 2-dehydro-3-deoxyphosphooctonate aldolase (B8F9X0; by sequence model)
- Desulfosudis oleivorans (strain DSM 6200 / JCM 39069 / Hxd3) (Desulfococcus oleovorans): kdsA, 2-dehydro-3-deoxyphosphooctonate aldolase (A8ZU09; by sequence model)
- Desulfotalea psychrophila (strain LSv54 / DSM 12343): kdsA, 2-dehydro-3-deoxyphosphooctonate aldolase (Q6AQ79; by sequence model)
- Dichelobacter nodosus (strain VCS1703A): kdsA, 2-dehydro-3-deoxyphosphooctonate aldolase (A5EW23; by sequence model)
- Ectopseudomonas mendocina (strain ymp) (Pseudomonas mendocina): kdsA, 2-dehydro-3-deoxyphosphooctonate aldolase (A4XWS2; by sequence model)
- Edwardsiella ictaluri (strain 93-146): kdsA, 2-dehydro-3-deoxyphosphooctonate aldolase (C5B817; by sequence model)
- Enterobacter sp. (strain 638): kdsA, 2-dehydro-3-deoxyphosphooctonate aldolase (A4WBC2; by sequence model)
- Erwinia tasmaniensis (strain DSM 17950 / CFBP 7177 / CIP 109463 / NCPPB 4357 / Et1/99): kdsA, 2-dehydro-3-deoxyphosphooctonate aldolase (B2VEI7; by sequence model)
- Escherichia coli (strain 55989 / EAEC): kdsA, 2-dehydro-3-deoxyphosphooctonate aldolase (B7LGX6; by sequence model)
- Escherichia coli (strain ATCC 8739 / DSM 1576 / NBRC 3972 / NCIMB 8545 / WDCM 00012 / Crooks): kdsA, 2-dehydro-3-deoxyphosphooctonate aldolase (B1ITN8; by sequence model)
- Escherichia coli (strain K12 / DH10B): kdsA, 2-dehydro-3-deoxyphosphooctonate aldolase (B1XAQ6; by sequence model)
- Escherichia coli (strain K12 / MC4100 / BW2952): kdsA, 2-dehydro-3-deoxyphosphooctonate aldolase (C4ZTQ6; by sequence model)
- Escherichia coli (strain K12): kdsA, 2-dehydro-3-deoxyphosphooctonate aldolase (P0A715)
- Escherichia coli (strain SE11): kdsA, 2-dehydro-3-deoxyphosphooctonate aldolase (B6I9T0; by sequence model)
- Escherichia coli (strain SMS-3-5 / SECEC): kdsA, 2-dehydro-3-deoxyphosphooctonate aldolase (B1LH85; by sequence model)
- Escherichia coli (strain UTI89 / UPEC): kdsA, 2-dehydro-3-deoxyphosphooctonate aldolase (Q1RCM3; by sequence model)
- Escherichia coli O127:H6 (strain E2348/69 / EPEC): kdsA, 2-dehydro-3-deoxyphosphooctonate aldolase (B7UQA3; by sequence model)
- Escherichia coli O139:H28 (strain E24377A / ETEC): kdsA, 2-dehydro-3-deoxyphosphooctonate aldolase (A7ZKY9; by sequence model)
- Escherichia coli O157:H7: kdsA, 2-dehydro-3-deoxyphosphooctonate aldolase (Q8XDE7; by sequence model)
- Escherichia coli O157:H7 (strain EC4115 / EHEC): kdsA, 2-dehydro-3-deoxyphosphooctonate aldolase (B5YXN3; by sequence model)
- Escherichia coli O17:K52:H18 (strain UMN026 / ExPEC): kdsA, 2-dehydro-3-deoxyphosphooctonate aldolase (B7N426; by sequence model)
- Escherichia coli O1:K1 / APEC: kdsA, 2-dehydro-3-deoxyphosphooctonate aldolase (A1AAE2; by sequence model)
- Escherichia coli O45:K1 (strain S88 / ExPEC): kdsA, 2-dehydro-3-deoxyphosphooctonate aldolase (B7MKB7; by sequence model)
- Escherichia coli O6:H1 (strain CFT073 / ATCC 700928 / UPEC): kdsA, 2-dehydro-3-deoxyphosphooctonate aldolase (Q8FHZ8; by sequence model)
- Escherichia coli O6:K15:H31 (strain 536 / UPEC): kdsA, 2-dehydro-3-deoxyphosphooctonate aldolase (Q0TIF5; by sequence model)
- Escherichia coli O7:K1 (strain IAI39 / ExPEC): kdsA, 2-dehydro-3-deoxyphosphooctonate aldolase (B7NUY1; by sequence model)
- Escherichia coli O8 (strain IAI1): kdsA, 2-dehydro-3-deoxyphosphooctonate aldolase (B7LXX2; by sequence model)
- Escherichia coli O81 (strain ED1a): kdsA, 2-dehydro-3-deoxyphosphooctonate aldolase (B7MTZ9; by sequence model)
- Escherichia coli O9:H4 (strain HS): kdsA, 2-dehydro-3-deoxyphosphooctonate aldolase (A7ZZF1; by sequence model)
- Escherichia fergusonii (strain ATCC 35469 / DSM 13698 / CCUG 18766 / IAM 14443 / JCM 21226 / LMG 7866 / NBRC 102419 / NCTC 12128 / CDC 0568-73): kdsA, 2-dehydro-3-deoxyphosphooctonate aldolase (B7LSH5; by sequence model)
- Francisella philomiragia subsp. philomiragia (strain ATCC 25017 / CCUG 19701 / FSC 153 / O#319-036): kdsA, 2-dehydro-3-deoxyphosphooctonate aldolase (B0TZ07; by sequence model)
- Francisella tularensis subsp. holarctica (strain LVS): kdsA, 2-dehydro-3-deoxyphosphooctonate aldolase (Q2A271; by sequence model)
- Francisella tularensis subsp. mediasiatica (strain FSC147): kdsA, 2-dehydro-3-deoxyphosphooctonate aldolase (B2SDK5; by sequence model)
- Francisella tularensis subsp. novicida (strain ATCC 15482 / CCUG 33449 / U112): kdsA, 2-dehydro-3-deoxyphosphooctonate aldolase (A0Q5J1; by sequence model)
- Fusobacterium nucleatum subsp. nucleatum (strain ATCC 25586 / DSM 15643 / BCRC 10681 / CIP 101130 / JCM 8532 / KCTC 2640 / LMG 13131 / VPI 4355): kdsA, 2-dehydro-3-deoxyphosphooctonate aldolase (Q8RE91; by sequence model)
- Geobacter metallireducens (strain ATCC 53774 / DSM 7210 / GS-15): kdsA, 2-dehydro-3-deoxyphosphooctonate aldolase (Q39W61; by sequence model)
- Geobacter sp. (strain M21): kdsA, 2-dehydro-3-deoxyphosphooctonate aldolase (C6E0M6; by sequence model)
- Geobacter sulfurreducens (strain ATCC 51573 / DSM 12127 / PCA): kdsA, 2-dehydro-3-deoxyphosphooctonate aldolase (P61655; by sequence model)
- Geotalea daltonii (strain DSM 22248 / JCM 15807 / FRC-32) (Geobacter daltonii): kdsA, 2-dehydro-3-deoxyphosphooctonate aldolase (B9M9Q6; by sequence model)
- Geotalea uraniireducens (strain Rf4) (Geobacter uraniireducens): kdsA, 2-dehydro-3-deoxyphosphooctonate aldolase (A5G5T2; by sequence model)
- Glaesserella parasuis serovar 5 (strain SH0165) (Haemophilus parasuis): kdsA, 2-dehydro-3-deoxyphosphooctonate aldolase (B8F521; by sequence model)
- Granulibacter bethesdensis (strain ATCC BAA-1260 / CGDNIH1): kdsA, 2-dehydro-3-deoxyphosphooctonate aldolase (Q0BTX5; by sequence model)
- Haemophilus ducreyi (strain 35000HP / ATCC 700724): kdsA, 2-dehydro-3-deoxyphosphooctonate aldolase (Q7VMV6; by sequence model)
- Haemophilus influenzae (strain 86-028NP): kdsA, 2-dehydro-3-deoxyphosphooctonate aldolase (Q4QKR7; by sequence model)
- Haemophilus influenzae (strain ATCC 51907 / DSM 11121 / KW20 / Rd): kdsA, 2-dehydro-3-deoxyphosphooctonate aldolase (P45251)
- Haemophilus influenzae (strain PittEE): kdsA, 2-dehydro-3-deoxyphosphooctonate aldolase (A5UCE8; by sequence model)
- Haemophilus influenzae (strain PittGG): kdsA, 2-dehydro-3-deoxyphosphooctonate aldolase (A5UEF6; by sequence model)
- Hahella chejuensis (strain KCTC 2396): kdsA, 2-dehydro-3-deoxyphosphooctonate aldolase (Q2SKX1; by sequence model)
- Helicobacter acinonychis (strain Sheeba): kdsA, 2-dehydro-3-deoxyphosphooctonate aldolase (Q17Z24; by sequence model)
- Helicobacter hepaticus (strain ATCC 51449 / 3B1): kdsA, 2-dehydro-3-deoxyphosphooctonate aldolase (Q7VK53; by sequence model)
- Helicobacter pylori (strain ATCC 700392 / 26695) (Campylobacter pylori): kdsA, 2-dehydro-3-deoxyphosphooctonate aldolase (P56060)
- Helicobacter pylori (strain HPAG1): kdsA, 2-dehydro-3-deoxyphosphooctonate aldolase (Q1CVF2; by sequence model)
- Helicobacter pylori (strain J99 / ATCC 700824) (Campylobacter pylori J99): kdsA, 2-dehydro-3-deoxyphosphooctonate aldolase (Q9ZN55)
- Helicobacter pylori (strain P12): kdsA, 2-dehydro-3-deoxyphosphooctonate aldolase (B6JPA2; by sequence model)
- Helicobacter pylori (strain Shi470): kdsA, 2-dehydro-3-deoxyphosphooctonate aldolase (B2UW07; by sequence model)
- Histophilus somni (strain 129Pt) (Haemophilus somnus): kdsA, 2-dehydro-3-deoxyphosphooctonate aldolase (Q0I3B9; by sequence model)
- Histophilus somni (strain 2336) (Haemophilus somnus): kdsA, 2-dehydro-3-deoxyphosphooctonate aldolase (B0UUE2; by sequence model)
- Hydrogenovibrio crunogenus (strain DSM 25203 / XCL-2) (Thiomicrospira crunogena): kdsA, 2-dehydro-3-deoxyphosphooctonate aldolase (Q31G67; by sequence model)
- Janthinobacterium sp. (strain Marseille) (Minibacterium massiliensis): kdsA, 2-dehydro-3-deoxyphosphooctonate aldolase (A6SVC5; by sequence model)
- Klebsiella pneumoniae subsp. pneumoniae (strain ATCC 700721 / MGH 78578): kdsA, 2-dehydro-3-deoxyphosphooctonate aldolase (A6TAN5; by sequence model)
- Klebsiella variicola (strain 342) (Klebsiella pneumoniae): kdsA, 2-dehydro-3-deoxyphosphooctonate aldolase (B5XW55; by sequence model)
- Koribacter versatilis (strain Ellin345): kdsA, 2-dehydro-3-deoxyphosphooctonate aldolase (Q1IKD0; by sequence model)
- Laribacter hongkongensis (strain HLHK9): kdsA, 2-dehydro-3-deoxyphosphooctonate aldolase (C1DCC2; by sequence model)
- Legionella pneumophila (strain Corby): kdsA, 2-dehydro-3-deoxyphosphooctonate aldolase (A5IB80; by sequence model)
